Reaction catalysed:
- Release of a C-terminal amino acid, but little or no action with -Asp, -Glu, -Arg, -Lys or -Pro
Cofactors recorded on its proteins: Zn(2+) (8)

Swiss-Prot proteins (8 in 5 organisms):
- Bos taurus (Bovine): CPA1 (P00730)
- Homo sapiens (Human): CPA1 (P15085), CPA3 (P15088)
- Mus musculus (Mouse): Cpa1 (Q7TPZ8), Cpa3 (P15089)
- Rattus norvegicus (Rat): Cpa1 (P00731), Cpa3 (P21961)
- Sus scrofa (Pig): CPA1 (P09954)

This is EC 3.4.17.1, carboxypeptidase A.
Other names: carboxypolypeptidase
Class: Hydrolases (EC 3.-.-.-) > Acting on peptide bonds (peptidases) (EC 3.4.-.-) > Metallocarboxypeptidases (EC 3.4.17.-)
Comments:
- Isolated from cattle, pig and dogfish pancreas, and other sources including mast cells and skeletal muscle.
- Belongs to peptidase family M14.
- Formerly EC 3.4.2.1 and EC 3.4.12.2.
